L-asparagine biosynthesis in Clostridium perfringens (strain ATCC 13124 / DSM 756 / JCM 1290 / NCIMB 6125 / NCTC 8237 / Type A)

Class: Amino-acid biosynthesis

Sub-pathway: L-asparagine from L-aspartate (ammonia route)
Step 1 of 1: Aspartate--ammonia ligase, gene asnA (CPF_2233), UniProt Q0TNY3, EC 6.3.1.1
  L-aspartate + NH4(+) + ATP = L-asparagine + AMP + diphosphate + H(+) [RHEA:11372]
  Location: Cytoplasm
  Evidence for the pathway: by sequence model
